MAML3-RBP-Jkappa-Notch2 complex
Mammalia, CORUM

Functions: regulation of RNA biosynthetic process; regulation of transcription, DNA-templated; DNA binding; Notch signaling pathway; nucleus
Purification: coimmunoprecipitation
Reference: PMID 12370315

Subunits (3):
- MAML3: Mastermind-like protein 3
- NOTCH2: Neurogenic locus notch homolog protein 2
- Rbpj: Recombining binding protein suppressor of hairless
